Caption: Schematic representation of salt tolerance mechanism in halophyte Thellungiella. By combining the present knowledge of plant salt tolerance mechanisms and the observations from this research, a possible schematic representation of the mechanism associated with the extreme salt tolerance of Thellungiella was created. This schematic diagram was developed from a recently published model for S. europaea (). At the whole-plant level, NaCl resulted in the retardation of plant development and some changed shapes of cells and organelles such as chloroplasts. After salt accumulation, increased sodium and decreased potassium concentrations were observed. More starch grains and soluble sugars, as well as proline, accumulated abundantly in the cells, resulting in improved cell sap osmolarity in the salt-treated plants. Sodium was mainly compartmentalized in the vacuole. These salt responses led to the up-regulation of many salt-responsive proteins and genes in the leaf cells of salt-treated plants. The up- and down-regulated enzymes (marked with EC numbers) and genes are indicated in red and blue, respectively. The numbers presented in pink are enzymes with expression levels that were significant at only the protein level or the gene level. Of paramount importance were those mechanisms that function to regulate ion homeostasis through the SOS pathway, which controls sodium ion accumulation and the intracellular compartmentalization of sodium, based on our comparative proteomic and transcriptomic analysis. Consequently, many enzymes in the pathways involved in starch and sucrose metabolism, photosynthesis, carbon fixation, glycolysis, the TCA cycle, and proline metabolism were up-regulated obviously by high salinity at both gene and protein levels, which resulted in substantial improvement of the energy production system in both the chloroplast and the cytosol after salt accumulation. This systematic salt tolerance mechanism at both cellular and subcellular levels in Thellungiella also might be important for other plants exposed to high salinity.
Paper: Comparative Proteomics of Thellungiella halophila Leaves from Plants Subjected to Salinity Reveals the Importance of Chloroplastic Starch and Soluble Sugars in Halophyte Salt Tolerance. Xuchu Wang, et al. Mol Cell Proteomics. 2013 Aug;12(8):2174-2195. PMC3734578, Fig. 8
Pathway figure: Schematic representation of salt tolerance mechanism in halophyte Thellungiella
